Dimethylallyl diphosphate biosynthesis in Campylobacter jejuni subsp. doylei (strain ATCC BAA-1458 / RM4099 / 269.97)

Class: Isoprenoid biosynthesis

Sub-pathway: dimethylallyl diphosphate from (2E)-4-hydroxy-3-methylbutenyl diphosphate
Step 1 of 1: 4-hydroxy-3-methylbut-2-enyl diphosphate reductase, gene ispH (JJD26997_0919), UniProt A7H3F3, EC 1.17.7.4
  isopentenyl diphosphate + 2 oxidized [2Fe-2S]-[ferredoxin] + H2O = (2E)-4-hydroxy-3-methylbut-2-enyl diphosphate + 2 reduced [2Fe-2S]-[ferredoxin] + 2 H(+) [RHEA:24488]
  dimethylallyl diphosphate + 2 oxidized [2Fe-2S]-[ferredoxin] + H2O = (2E)-4-hydroxy-3-methylbut-2-enyl diphosphate + 2 reduced [2Fe-2S]-[ferredoxin] + 2 H(+) [RHEA:24825]
  Cofactors: [4Fe-4S] cluster
  Function: Catalyzes the conversion of 1-hydroxy-2-methyl-2-(E)-butenyl 4-diphosphate (HMBPP) into a mixture of isopentenyl diphosphate (IPP) and dimethylallyl diphosphate (DMAPP). Acts in the terminal step of the DOXP/MEP pathway for isoprenoid precursor biosynthesis.
  Evidence for the pathway: by sequence model
